Pathway: protoporphyrin-IX biosynthesis
Organism: Nitrosomonas eutropha (strain DSM 101675 / C91 / Nm57)

Class: Porphyrin-containing compound metabolism

Sub-pathway: 5-aminolevulinate from L-glutamyl-tRNA(Glu)
Step 1 of 2: Glutamyl-tRNA reductase, gene hemA (Neut_0826), UniProt Q0AHU2, EC 1.2.1.70
  (S)-4-amino-5-oxopentanoate + tRNA(Glu) + NADP(+) = L-glutamyl-tRNA(Glu) + NADPH + H(+) [RHEA:12344]
  Evidence for the pathway: by sequence model
Step 2 of 2: Glutamate-1-semialdehyde 2,1-aminomutase, gene hemL (Neut_1537), UniProt Q0AFV1, EC 5.4.3.8
  (S)-4-amino-5-oxopentanoate = 5-aminolevulinate [RHEA:14265]
  Cofactors: pyridoxal 5'-phosphate
  Location: Cytoplasm
  Evidence for the pathway: by sequence model

Sub-pathway: coproporphyrinogen-III from 5-aminolevulinate
Step 4 of 4: Uroporphyrinogen decarboxylase, gene hemE (Neut_0603), UniProt Q0AIF1, EC 4.1.1.37
  uroporphyrinogen III + 4 H(+) = coproporphyrinogen III + 4 CO2 [RHEA:19865]
  Location: Cytoplasm
  Evidence for the pathway: by sequence model

Sub-pathway: protoporphyrinogen-IX from coproporphyrinogen-III (O2 route)
Step 1 of 1: Oxygen-dependent coproporphyrinogen-III oxidase, gene hemF (Neut_1956), UniProt Q0AEP6, EC 1.3.3.3
  coproporphyrinogen III + O2 + 2 H(+) = protoporphyrinogen IX + 2 CO2 + 2 H2O [RHEA:18257]
  Cofactors: a divalent metal cation
  Location: Cytoplasm
  Function: Involved in the heme biosynthesis. Catalyzes the aerobic oxidative decarboxylation of propionate groups of rings A and B of coproporphyrinogen-III to yield the vinyl groups in protoporphyrinogen-IX.
  Evidence for the pathway: by sequence model
